# kanamycin-B:2-oxoglutarate aminotransferase
KEGG reaction R11270

Equation:
Kanamycin B + 2-Oxoglutarate <=> 6'-Oxokanamycin C + L-Glutamate

Compounds:
  L-Glutamate (C00025, C5H9NO4)
  2-Oxoglutarate (C00026, C5H6O5)
  Kanamycin B (C00825, C18H37N5O10)
  6'-Oxokanamycin C (C21252, C18H34N4O11)

Substrate-product pairs:
  L-Glutamate / 2-Oxoglutarate (RC00006)
  Kanamycin B / 6'-Oxokanamycin C (RC02401)

Pathways:
  Neomycin, kanamycin and gentamicin biosynthesis (map00524)
  Biosynthesis of secondary metabolites (map01110)

Enzymes:
  2'-deamino-2'-hydroxyneamine transaminase (EC 2.6.1.94)

Orthologs:
  neamine transaminase / 2'-deamino-2'-hydroxyneamine transaminase (kacL, K20568)

References:
  Park JW et al. Discovery of parallel pathways of kanamycin biosynthesis allows antibiotic manipulation. Nat Chem Biol 7:843-52 (2011) PMID:21983602
